L-arginine biosynthesis in Chloroherpeton thalassium (strain ATCC 35110 / GB-78)

Class: Amino-acid biosynthesis

Regulator: Arginine repressor, gene argR (Ctha_2281), UniProt B3QWH2
  Location: Cytoplasm
  Function: Regulates arginine biosynthesis genes.
